Organism: Homo sapiens

## Subunits
ACTG1 protein (ACTG1, UniProt Q6PJ43)
Disrupted in schizophrenia 1 protein (DISC1, UniProt Q9NRI5). Involved in the regulation of multiple aspects of embryonic and adult neurogenesis. Required for neural progenitor proliferation in the ventrical/subventrical zone during embryonic brain development and in the adult dentate gyrus of the hippocampus. Participates in the Wnt-mediated neural progenitor proliferation as a positive regulator by modulating GSK3B activity and CTNNB1 abundance. Plays a role as a modulator of the AKT-mTOR signaling pathway controlling the tempo of the process of newborn neurons integration during adult neurogenesis, including neuron positioning, dendritic development and synapse formation. Inhibits the activation of AKT-mTOR signaling upon interaction with CCDC88A. Regulates the migration of early-born granule cell precursors toward the dentate gyrus during the hippocampal development. Plays a role, together with PCNT, in the microtubule network formation.
Fasciculation and elongation protein zeta-1 (FEZ1, UniProt Q99689). May be involved in axonal outgrowth as component of the network of molecules that regulate cellular morphology and axon guidance machinery. Able to restore partial locomotion and axonal fasciculation to C.elegans unc-76 mutants in germline transformation experiments. May participate in the transport of mitochondria and other cargos along microtubules.

Enzyme or complex: DISC-FEZ1-F-actin complex